# 1-(2,4-difluorophenyl)-3-[4-[(6,7-dimethoxy-4-quinolinyl)oxy]-2-fluorophenyl]urea
Type: chemical
Organism: Homo sapiens
Identifier: CHEBI:92822

Targets:
- 1-(2,4-difluorophenyl)-3-[4-[(6,7-dimethoxy-4-quinolinyl)oxy]-2-fluorophenyl]urea (chemical) down-regulates KDR by chemical inhibition. Other